Drug: Epinephrine bitartrate (USP)
KEGG drug D02149
Also called: Adrenaline bitartrate (JAN); Asmatane mist (TN); Medihaler-epi (TN)

[Properties]
  Formula: C9H13NO3. C4H6O6
  Exact mass: 333.1060
  Mol weight: 333.29

[Efficacy]
  Vasoconstrictor, Adrenergic receptor agonist

[Targets]
  ADRA1
  ADRA2
  ADRB

[Pathways of the targets]
  Calcium signaling pathway (hsa04020)
  cGMP-PKG signaling pathway (hsa04022)
  cAMP signaling pathway (hsa04024)
  Neuroactive ligand-receptor interaction (hsa04080)
  Adrenergic signaling in cardiomyocytes (hsa04261)
  Vascular smooth muscle contraction (hsa04270)

[Metabolism]
  Enzyme: COMT, MAO

[Class]
  Cardiovascular agent
  DG01703  Cardiotonic
  DG01699  Catecholamine cardiotonic
  DG01456  Adrenergic receptor agonist
  DG01951  Catecholamine adrenergic receptor agonist
  Metabolizing enzyme substrate
  DG01592  COMT substrate
  DG02917  MAO substrate

[Classification]
  Anatomical Therapeutic Chemical (ATC) classification > A ALIMENTARY TRACT AND METABOLISM > A01 STOMATOLOGICAL PREPARATIONS > A01A STOMATOLOGICAL PREPARATIONS > A01AD Other agents for local oral treatment > A01AD01 Epinephrine
  Anatomical Therapeutic Chemical (ATC) classification > B BLOOD AND BLOOD FORMING ORGANS > B02 ANTIHEMORRHAGICS > B02B VITAMIN K AND OTHER HEMOSTATICS > B02BC Local hemostatics > B02BC09 Epinephrine
  Anatomical Therapeutic Chemical (ATC) classification > C CARDIOVASCULAR SYSTEM > C01 CARDIAC THERAPY > C01C CARDIAC STIMULANTS EXCL. CARDIAC GLYCOSIDES > C01CA Adrenergic and dopaminergic agents > C01CA24 Epinephrine
  Anatomical Therapeutic Chemical (ATC) classification > R RESPIRATORY SYSTEM > R01 NASAL PREPARATIONS > R01A DECONGESTANTS AND OTHER NASAL PREPARATIONS FOR TOPICAL USE > R01AA Sympathomimetics, plain > R01AA14 Epinephrine
  Anatomical Therapeutic Chemical (ATC) classification > R RESPIRATORY SYSTEM > R03 DRUGS FOR OBSTRUCTIVE AIRWAY DISEASES > R03A ADRENERGICS, INHALANTS > R03AA Alpha- and beta-adrenoreceptor agonists > R03AA01 Epinephrine
  Anatomical Therapeutic Chemical (ATC) classification > S SENSORY ORGANS > S01 OPHTHALMOLOGICALS > S01E ANTIGLAUCOMA PREPARATIONS AND MIOTICS > S01EA Sympathomimetics in glaucoma therapy > S01EA01 Epinephrine
  Drug groups > Cardiovascular agent > DG01703  Cardiotonic > DG01699  Catecholamine cardiotonic > DG00013  Epinephrine
  Drug groups > Cardiovascular agent > DG01456  Adrenergic receptor agonist > DG00013  Epinephrine
  Drug groups > Cardiovascular agent > DG01951  Catecholamine adrenergic receptor agonist > DG00013  Epinephrine
  Drug groups > Metabolizing enzyme substrate > DG01592  COMT substrate > DG00013  Epinephrine
  Drug groups > Metabolizing enzyme substrate > DG02917  MAO substrate > DG00013  Epinephrine
  Target-based classification of drugs > G Protein-coupled receptors > Rhodopsin family > Adrenaline > ADRA1
  Target-based classification of drugs > G Protein-coupled receptors > Rhodopsin family > Adrenaline > ADRA2
  Target-based classification of drugs > G Protein-coupled receptors > Rhodopsin family > Adrenaline > ADRB
  Drug metabolizing enzymes and transporters [br08309.html] > Drug metabolizing enzymes

[Comment]
  Catecholamine derivative
  ATC code: A01AD01 B02BC09 C01CA24 R01AA14 R03AA01 S01EA01
  Chemical structure group: DG00013
  Product (DG00013): D00095<JP/US> D02149<US>
  Product (mixture): D04813<JP/US> D04818<US> D11290<JP/US> D11569<US>

[Cross-references]
  CAS: 51-42-3
  PubChem: 7849210
  LigandBox: D02149
  J-GLOBAL: J231.238G
